Reaction: Palmitoyl-CoA + Acceptor <-> trans-Hexadec-2-enoyl-CoA + Reduced acceptor (SABIO-RK)

Bos taurus: long-chain-acyl-CoA dehydrogenase (EC 1.3.8.8). Source: Purification and Properties of Acyl Coenzyme A Dehydrogenases from Bovine Liver. Formation of 2-trans,4-cis-decadienoyl Coenzyme A (PMID 6546382).
  Acceptor + Palmitoyl-CoA => Reduced acceptor + trans-Hexadec-2-enoyl-CoA; tissue liver; pH 8, 30 °C; concentration(Palmitoyl-CoA) 0.0001 to 0.01 M, Vmax 0.0002417 katal g^-1, Km(Palmitoyl-CoA) 0.00078 M
Bos taurus: long-chain-acyl-CoA dehydrogenase (EC 1.3.8.8), ACADM (Q3SZB4). Source: Purification and Properties of Acyl Coenzyme A Dehydrogenases from Bovine Liver. Formation of 2-trans,4-cis-decadienoyl Coenzyme A (PMID 6546382).
  Acceptor + Palmitoyl-CoA => trans-Hexadec-2-enoyl-CoA + Reduced acceptor; tissue liver; pH 8, 30 °C; concentration(Palmitoyl-CoA) 1e-06 to 0.0001 M, Km(Palmitoyl-CoA) 4e-06 M, Vmax 3.833e-06 katal g^-1
Bos taurus: long-chain-acyl-CoA dehydrogenase (EC 1.3.8.8), ACADM (Q3SZB4). Source: Separation, Properties, and regulation of Acyl Coenzyme A dehydrogenase from Bovine Heart and Liver (PMID 7059177).
  Palmitoyl-CoA + Acceptor => Reduced acceptor + trans-Hexadec-2-enoyl-CoA; tissue heart; pH 7.6, 25 °C; concentration(Palmitoyl-CoA) 2e-05 M, Km(Palmitoyl-CoA) 2e-06 M